MNXR180663: 4alpha-methylzymosterol reductase

Reaction: 4alpha-methylzymosterol + H(+) + O2 + NADPH = 3-dehydro-4alpha-methylzymosterol + NADP(+) + 2 H2O
Mass and charge balanced.
Compounds:
- 4alpha-methylzymosterol (MNXM1104216; chebi:1949), C28H46O, charge 0, SMILES CC(C)=CCC[C@@H](C)[C@H]1CC[C@H]2C3=C(CC[C@]12C)[C@@]1(C)CC[C@H](O)[C@@H](C)[C@@H]1CC3
- H(+) (MNXM1; mnx:PROTON), H, charge 1, SMILES [H+]
- O2 (MNXM735438; chebi:15379), O2, charge 0, SMILES O=O
- NADPH (MNXM738702; chebi:57783), C21H26N7O17P3, charge -4, SMILES NC(=O)C1=CN([C@@H]2O[C@H](COP(=O)([O-])OP(=O)([O-])OC[C@H]3O[C@@H](N4C=NC5=C4N=CN=C5N)[C@H](OP(=O)([O-])[O-])[C@@H]3O)[C@@H](O)[C@H]2O)C=CC1
- 3-dehydro-4alpha-methylzymosterol (MNXM1371246; chebi:136486), C28H44O, charge 0, SMILES CC(C)=CCC[C@@H](C)[C@H]1CC[C@H]2C3=C(CC[C@]12C)[C@@]1(C)CCC(=O)[C@@H](C)[C@@H]1CC3
- NADP(+) (MNXM5; chebi:58349), C21H25N7O17P3, charge -3, SMILES NC(=O)C1=CC=C[N+]([C@@H]2O[C@H](COP(=O)([O-])OP(=O)([O-])OC[C@H]3O[C@@H](N4C=NC5=C4N=CN=C5N)[C@H](OP(=O)([O-])[O-])[C@@H]3O)[C@@H](O)[C@H]2O)=C1
- H2O (WATER; mnx:WATER), H2O, charge 0, SMILES [H]O[H]

The same reaction in each source database:
- ModelSEED rxn34586 (4alpha-methylzymosterol reductase; R_4MZYMR): 2 H2O + NADP + 3-Keto-4-methylzymosterol = NADPH + O2 + H+ + 4-methylzymosterol
